An example of GEN
OryzaExpress: An Integrated Database of Gene Expression Networks and Omics Annotations in Rice. Kazuki Hamada, et al. Plant Cell Physiol. 2011 Feb;52(2):220-229. PMC3037078, Fig. 1

An example of GEN. (A) An example of the GEN image. Nodes indicate genes, and edges across nodes show the strength of the associations (similarities of gene expression profiles). Red and blue edges indicate similar and reciprocal expression patterns, respectively. Rectangular nodes indicate that the rice gene (probe) has an orthologous gene in Arabidopsis. Black dotted edges indicate similar expression patterns between Arabidopsis orthologs (rectangular nodes). (B) An example of annotations (descriptions) shown in a node (zoom-in of the green box in A). By selecting optional settings, Arabidopsis genes (the AGI codes), GO terms and metabolic pathway names can be displayed with the probe ID and brief annotation in a node.

Text mining of the figure suggests these Homo sapiens genes: GNAT3, GNAO1, GNAI2, GNAZ, GNAT2, GNAI1, GNAT1, GNAI3
